Pathway figure: Microglia-Tissue Consensus Module Microglia Disease Time Course and Pathway Annotation
Paper: Tau Pathology Drives Dementia Risk-Associated Gene Networks toward Chronic Inflammatory States and Immunosuppression. Jessica E. Rexach, et al. Cell Rep. ;33(7):108398-108398. PMC7842189, F2
Text mining of the figure suggests these Homo sapiens genes: PAF1, NOTCH1, MFNG, CXCL13, CD14, CTSZ, CTSC, SNX9, CDK9, RAC2, NCF4, CST7, ARHGDIB, RHOG, SERPINE1, ITGAX, BHLHE41, RALGDS, LPIN1, PSEN1, CD81, PLD4, CEBPB, PLAUR, RRAS, SEMA4D, AKT1, SOCS1, PML, DHX58, IL1RN, INPP5D, TYK2, NFKB2, PSD4, RGL2, FGR, B2M, ARF6, DOK1, MAVS, RUNX1, PSME1, CASP1, PDGFB, STAT2, PTPRC, CD22, PDCD1, PFN1, RHOQ, SDC3, VASP, RAVER1, ITGB5, ACTB, CD274, QSOX1, EBI3, IFNAR2, TYROBP, CDC42, CASP7, PTBP1, PKN1, ARHGEF2, TPT1, LCP1, DEF6, PLEKHO1, FCER1G, LILRB4, TREM2, SCARB2, TLR1, TLR2, IFIH1, TLR9, TLR7
Text mining of the figure suggests these Mus musculus genes: Mup1, Mup2, Mup3, Paf1, Notch1, Mfng, Cxcl13, Cd14, Tir1, Ctsz, Ctsc, Snx9, Cdk9, Rac2, Ncf4, Cst7, Tir2, Arhgdib, Rhog, Serpine1, Itgax, Bhlhe41, Ralgds, Lpin1, Psen1, Cd81, Bcl2a1b, Pld4, Cebpb, Plaur, H2-DMa, Rras, Sema4d, Akt1, Socs1, Pml, Dhx58, Il1rn, H2-K1, Inpp5d, Tyk2, Nfkb2, Psd4, Rela, Rgl2, Fgr, Trf, B2m, Arf6, Dok1, Mavs, Runx1, Psme1, Casp1, Pdgfb, Stat2, Ptprc, Cd22, Pdcd1, Pfn1, Rhoq, Sdc3, Vasp, Raver1, Itgb5, Actb, Cd274, Qsox1, Ebi3, Ifnar2, Naip2, Tyrobp, Cdc42, Casp7, Ptbp1, Pkn1, Arhgef2, tint, Tpt1, Lcp1, Def6, Plekho1, Fcer1g, fc, Fcgr4, Trem2, Scarb2, Il1, Tlr1, Tlr2, Ifih1, Tlr9, Tlr7

Caption: (A) Protein-protein interactions (PPIs) among the top 150 module genes (ranked by kME) with associated Gene Ontology pathway labeled, as shown (GO-Elite [], Z score > 2).(B) Model showing microglia transitions across progressive disease stages based on the annotation of microglia-tissue consensus modules (MNMs).See also .
